Network of genes involved in endocrine system development and function altered in the anterior pituitary of bull calves offered high or moderate planes of nutrition for the first 12 weeks of life
Effect of enhanced early life nutrition on the molecular regulation of anterior pituitary function in Holstein Friesian bull calves. K. Keogh, et al. Sci Rep. 2025;15(NA). PMC12214817, F1

Network of genes involved in endocrine system development and function altered in the anterior pituitary of bull calves offered high or moderate planes of nutrition for the first 12 weeks of life. The network (network 1) is displayed graphically as nodes (genes). The node colour intensity indicates the expression of genes, with green representing down-regulation in calves fed the high plane of nutrition compared to those fed a moderate plane of nutrition up to 12 weeks of age. The network image was generated through the use of Ingenuity Pathway Analysis (QIAGEN Inc., https://www.qiagenbio-informatics.com/products/ingenuity-pathway-analysis)21

Candidate Homo sapiens genes, from OCR of the figure and alias matching: MAFA, ANGPTL7, SERPINA1, CARTPT, PTPN5, PCSK1, RGS4, VIPR2, ADO, FOS, MYH6, ADCYAP1R1, PCP4, WNT11, BMPER
